MNXR114682: aurachin C:NADPH:oxygen oxidoreductase (aurachin-C-epoxide-forming)

Reaction: aurachin C epoxide + NADP(+) + H2O = H(+) + aurachin C + O2 + NADPH
Mass and charge balanced.
EC numbers: 1.14.13.222 (aurachin C monooxygenase/isomerase)

The same reaction in each source database:
- KEGG R11385 (aurachin C:NADPH:oxygen oxidoreductase (aurachin-C-epoxide-forming)): Aurachin C + NADPH + H+ + Oxygen <=> Aurachin C epoxide + NADP+ + H2O
- Rhea 49008: aurachin C + NADPH + O2 + H(+) = aurachin C epoxide + NADP(+) + H2O
